# Pimicotinib
KEGG drug group DG03317

Members
  D12938  Pimicotinib (USAN/INN)
  D12939  Pimicotinib hydrochloride (USAN); Pimicotinib hydrochloride hydrate (JAN)
